A KEGG ortholog group

Functional classification
KEGG Orthology (KO) > Brite Hierarchies > Protein families: signaling and cellular processes > Transporters
Transporters > Other transporters > Transmembrane electron carriers

This ortholog is menaquinone reductase, integral membrane subunit.
KEGG ortholog K23303
Symbol: qrcD

Cross-references
COG: COG5557
TC: 5.A.3

References
Venceslau SS et al. The Qrc membrane complex, related to the alternative complex III, is a menaquinone reductase involved in sulfate respiration. J Biol Chem 285:22774-83 (2010) doi:10.1074/jbc.M110.124305
